Organism: Homo sapiens
Source: CollecTRI
Content: signed transcription factor to target gene interactions collected from curated and text-mined resources

Activated targets (16):
- GATA3 (GATA binding protein 3): GEREDB; PMID 20944002
- CASP3 (caspase 3): ExTRI, NTNU curated; PMID 23201402
- TLR10 (toll like receptor 10): ExTRI, NTNU curated, TRRUST; PMID 17641056
- LIF (LIF interleukin 6 family cytokine): ExTRI, NTNU curated; PMID 17632414
- USP21 (ubiquitin specific peptidase 21): ExTRI, NTNU curated, TRRUST; PMID 23395819
- FCGR3A (Fc gamma receptor IIIa): GEREDB; PMID 19494275
- CASP9 (caspase 9): ExTRI, NTNU curated; PMID 23201402
- HMOX1 (heme oxygenase 1): ExTRI, GEREDB, NTNU curated; PMID 15652505
- CCR4 (C-C motif chemokine receptor 4): DoRothEA-A, TRRUST; PMID 20554955, 21036387
- IL10 (interleukin 10): CytReg, ExTRI, GEREDB, NTNU curated, SIGNOR, TRRUST; PMID 18374871, 19775525, 20573297, 24315995
- LATS2 (large tumor suppressor kinase 2): ExTRI, NTNU curated; PMID 21278236
- CTLA4 (cytotoxic T-lymphocyte associated protein 4): ExTRI, NTNU curated; PMID 17028180, 18599122, 21654845
- IL9 (interleukin 9): CytReg, IntAct; PMID 26365427
- IL2RA (interleukin 2 receptor subunit alpha): DoRothEA-A, ExTRI, NTNU curated, TRRUST; PMID 15466453, 17028180, 18606654, 20554955, 21036387, 23144749
- CREM (cAMP responsive element modulator): GEREDB; PMID 17372992
- TGFB1 (transforming growth factor beta 1): CytReg, IntAct; PMID 19797626, 27861999

Repressed targets (16):
- BIRC3 (baculoviral IAP repeat containing 3): ExTRI, NTNU curated; PMID 23201402
- BRCA1 (BRCA1 DNA repair associated): ExTRI, NTNU curated, TRRUST; PMID 23319807
- ERBB2 (erb-b2 receptor tyrosine kinase 2): ExTRI, NTNU curated, TRRUST; PMID 17570480
- FASLG (Fas ligand): ExTRI, NTNU curated; PMID 21746966
- IFI16 (interferon gamma inducible protein 16): GEREDB; PMID 20200542
- IFNG (interferon gamma): CytReg, ExTRI, GEREDB, IntAct, NTNU curated; PMID 17028180, 17377532, 19877017, 20308632, 23543754
- IL17A (interleukin 17A): CytReg, ExTRI, GEREDB, NTNU curated; PMID 18434325, 19088203, 19877017, 20221429, 23409930
- IL2 (interleukin 2): CytReg, ExTRI, IntAct, NTNU curated, TRRUST; PMID 11483607, 16873067, 17028180, 17416586, 17430097, 17586580, 17632414, 17922010, 18324310, 18759924, 18779564, 19172156 and 10 more
- IL6 (interleukin 6): CytReg, IntAct; PMID 19797626, 24315995
- MMP2 (matrix metallopeptidase 2): ExTRI, GEREDB, NTNU curated; PMID 19628330
- MMP9 (matrix metallopeptidase 9): ExTRI, NTNU curated; PMID 24155921
- NFATC1 (nuclear factor of activated T cells 1): ExTRI, GEREDB, NTNU curated; PMID 19564342
- PLAU (plasminogen activator, urokinase): GEREDB; PMID 19628330
- SKP2 (S-phase kinase associated protein 2): ExTRI, NTNU curated; PMID 18008005, 24155921
- SOCS3 (suppressor of cytokine signaling 3): ExTRI, GEREDB, NTNU curated; PMID 17632414
- VEGFA (vascular endothelial growth factor A): ExTRI, NTNU curated; PMID 24155921

Targets with no sign in the literature, counted as activated by default (23):
- NPR1 (natriuretic peptide receptor 1): IntAct; PMID 25567984
- NFKB1 (nuclear factor kappa B subunit 1): IntAct; PMID 25567984
- TNFRSF18 (TNF receptor superfamily member 18): ExTRI, GEREDB, NTNU curated; PMID 15343196, 17028180, 18832697, 20113470
- PTPN22 (protein tyrosine phosphatase non-receptor type 22): IntAct; PMID 25567984
- IKZF2 (IKAROS family zinc finger 2): IntAct; PMID 19797626
- HLA-E (major histocompatibility complex, class I, E): ExTRI, NTNU curated; PMID 24523508
- SATB1 (SATB homeobox 1): TRRUST; PMID 21743493
- PIM2 (Pim-2 proto-oncogene, serine/threonine kinase): GEREDB; PMID 18424697
- IL22 (interleukin 22): CytReg; PMID 23244505
- H1-5 (H1.5 linker histone, cluster member): ExTRI; PMID 21654845
- hsa-miR-31-5p: GEREDB; PMID 20427269
- MARCHF7 (membrane associated ring-CH-type finger 7): ExTRI, NTNU curated; PMID 17632414
- OGA (O-GlcNAcase): ExTRI; PMID 17360565
- PTGS2 (prostaglandin-endoperoxide synthase 2): ExTRI, NTNU curated; PMID 16785520, 24308961
- ZNF205 (zinc finger protein 205): TRRUST; PMID 22306510
- GHRHR (growth hormone releasing hormone receptor): ExTRI; PMID 18832697
- APOA2 (apolipoprotein A2): ExTRI, NTNU curated; PMID 7918435
- IL4 (interleukin 4): ExTRI, GEREDB, NTNU curated; PMID 18374871, 18395799, 19775525, 20573297
- CDKN1A (cyclin dependent kinase inhibitor 1A): TRRUST; PMID 19276356
- IGSF3 (immunoglobulin superfamily member 3): IntAct; PMID 25567984
- DAB2 (DAB adaptor protein 2): ExTRI, NTNU curated; PMID 19767570
- CD101 (CD101 molecule): IntAct; PMID 25567984
- APOC3 (apolipoprotein C3): ExTRI, NTNU curated; PMID 7918435

Transcription factor: FOXP3 (forkhead box P3)
